Data on one enzyme class from the literature (BRENDA) (part 9 of 9)
Reaction: TSAVLQ-/-SGFRK-NH2 and SGVTFQ-/-!GKFKK the two peptides corresponding to the two self-cleavage sites of the SARS 3C-like proteinase are the two most reactive peptide substrates. The enzyme exhibits a strong preference for substrates containing Gln at P1 position and Leu at P2 position.
Substrates and products in severe acute respiratory syndrome coronavirus: DABCYL-TSAVLQSGFRKME-EDANS + H2O -> DABCYL-TSAVLQ + SGFRKME-EDANS (internally quenched fluorescent peptide containing a consensus cleavage sequence, with DABCYL at the N-terminal and EDANS at the C-terminal end) [Chiou 2022]; SARSCoV 3CLpro favors Ala and Ser, followed by Gly at the P1' position [Kuo 2022]; SARS-CoV Trx/GST-tagged C145A 3CLpro mutant + 2 H2O -> Trx-10aa + C145A 3CLpro mutant + 10aa-GST (contains 2 x 10 additional amino acids for cleavage, substrate for 3CLpro processing by the wild-type 3CLpro, substrate is catalytically inactive) [Kuo 2022]; SARS-CoV-2 Trx/GST-tagged C145A 3CLpro mutant + 2 H2O -> Trx-10aa + C145A 3CLpro mutant + 10aa-GST (contains 2 x 10 additional amino acids for cleavage, substrate for 3CLpro processing by the wild-type 3CLpro, substrate is catalytically inactive) [Kuo 2022]
Inhibitors (-) in severe acute respiratory syndrome coronavirus: (-)-epigallocatechin-3-gallate (remarkable inhibitory activity against SARS-CoV-2 3CLpro. In molecular docking, (-)-Epigallocatechin-3-gallatestrongly interacts with the substrate binding pocket of SARS-CoV-2 3CLpro, forming hydrogen bonds with catalytic residues C145 and H41) [Chiou 2022]; 1,2,3,4,6-pentagalloylglucose (remarkable inhibitory activity against SARS-CoV-2 3CLpro. In molecular docking, 1,2,3,4,6-pentagalloylglucose strongly interacts with the substrate binding pocket of SARS-CoV-2 3CLpro, forming hydrogen bonds with catalytic residues C145 and H41) [Chiou 2022]; 2-(1H-benzotriazol-1-yl)-N-[4-(1H-imidazol-4-yl)phenyl]-N-[(thiophen-3-yl)methyl]acetamide [BRENDA reference 765227]; 2-(1H-benzotriazol-1-yl)-N-[4-(1H-pyrazol-4-yl)phenyl]-N-[(thiophen-3-yl)methyl]acetamide [BRENDA reference 765227]; 2-(1H-benzotriazol-1-yl)-N-[4-(pyridin-3-yl)phenyl]-N-[(thiophen-3-yl)methyl]acetamide [BRENDA reference 765227]; 2-(1H-benzo[d][1,2,3]triazol-1-yl)-N-(3-chlorobenzyl)-N-[4-(2-oxo-1,2-dihydropyridin-3-yl)phenyl]acetamide [BRENDA reference 765227]; 2-(benzotriazol-1-yl)-N-[(3-chlorophenyl)methyl]-N-[2-methoxy-4-(1H-pyrazol-4-yl)phenyl]acetamide [BRENDA reference 765227]; 2-(benzotriazol-1-yl)-N-[(3-chlorophenyl)methyl]-N-[3-methoxy-4-(1H-pyrazol-4-yl)phenyl]acetamide [BRENDA reference 765227]; 2-(benzotriazol-1-yl)-N-[(3-chlorophenyl)methyl]-N-[4-(3-pyridyl)phenyl]acetamide [BRENDA reference 765227]; 2-(benzotriazol-1-yl)-N-[(3-chlorophenyl)methyl]-N-[5-(1H-pyrazol-4-yl)-2-pyridyl]acetamide [BRENDA reference 765227]; 2-(benzotriazol-1-yl)-N-[(3-chlorophenyl)methyl]-N-[6-(1H-pyrazol-4-yl)-3-pyridyl]acetamide [BRENDA reference 765227]; ML300 [BRENDA reference 765227]; N-[4-(1H-imidazol-4-yl)phenyl]-2-(1H-benzo[d][1,2,3]triazol-1-yl)-N-(3-chlorobenzyl)acetamide [BRENDA reference 765227]; N-[4-(1H-pyrazol-4-yl)phenyl]-2-(1H-benzo[d][1,2,3]triazol-1-yl)-N-(3-chlorobenzyl)acetamide [BRENDA reference 765227]; N-[(1R)-2-(tert-butylamino)-2-oxo-1-(pyridin-3-yl)ethyl]-N-(4-tert-butylphenyl)furan-2-carboxamide (noncovalent inhibitor, evaluation of unbinding pathways) [Tiyoula 2022]; N-[4-(acetylamino)phenyl]-2-(1H-benzotriazol-1-yl)-N-[(1R)-2-[(2-methylbutan-2-yl)amino]-1-(1-methyl-1H-pyrrol-2-yl)-2-oxoethyl]acetamide (noncovalent inhibitor, evalutation of unbinding pathways, Met49 and Gln189 are important residues for interactions) [Tiyoula 2022]
IC50 in severe acute respiratory syndrome coronavirus: 0.0069 mM for 1,2,3,4,6-pentagalloylglucose (pH not specified in the publication, temperature not specified in the publication) [Chiou 2022]; 0.025 mM for (-)-epigallocatechin-3-gallate (pH not specified in the publication, temperature not specified in the publication) [Chiou 2022]; 0.019 mM for N-[4-(1H-imidazol-4-yl)phenyl]-2-(1H-benzo[d][1,2,3]triazol-1-yl)-N-(3-chlorobenzyl)acetamide (pH 7.5, 25°C) [BRENDA reference 765227]; 0.02 mM for ML300 (pH 7.5, 25°C) [BRENDA reference 765227]; 0.106 mM for 2-(1H-benzotriazol-1-yl)-N-[4-(1H-pyrazol-4-yl)phenyl]-N-[(thiophen-3-yl)methyl]acetamide (pH 7.5, 25°C) [BRENDA reference 765227]; 0.148 mM for 2-(1H-benzotriazol-1-yl)-N-[4-(1H-imidazol-4-yl)phenyl]-N-[(thiophen-3-yl)methyl]acetamide (pH 7.5, 25°C) [BRENDA reference 765227]; 0.206 mM for 2-(benzotriazol-1-yl)-N-[(3-chlorophenyl)methyl]-N-[3-methoxy-4-(1H-pyrazol-4-yl)phenyl]acetamide (pH 7.5, 25°C) [BRENDA reference 765227]; 0.208 mM for 2-(benzotriazol-1-yl)-N-[(3-chlorophenyl)methyl]-N-[2-methoxy-4-(1H-pyrazol-4-yl)phenyl]acetamide (pH 7.5, 25°C) [BRENDA reference 765227]; 0.214 mM for 2-(benzotriazol-1-yl)-N-[(3-chlorophenyl)methyl]-N-[5-(1H-pyrazol-4-yl)-2-pyridyl]acetamide (pH 7.5, 25°C) [BRENDA reference 765227]; 0.25 mM for 2-(benzotriazol-1-yl)-N-[(3-chlorophenyl)methyl]-N-[4-(3-pyridyl)phenyl]acetamide (pH 7.5, 25°C) [BRENDA reference 765227]; 0.334 mM for N-[4-(1H-pyrazol-4-yl)phenyl]-2-(1H-benzo[d][1,2,3]triazol-1-yl)-N-(3-chlorobenzyl)acetamide (pH 7.5, 25°C) [BRENDA reference 765227]; 0.336 mM for 2-(benzotriazol-1-yl)-N-[(3-chlorophenyl)methyl]-N-[6-(1H-pyrazol-4-yl)-3-pyridyl]acetamide (pH 7.5, 25°C) [BRENDA reference 765227]; 0.657 mM for 2-(1H-benzo[d][1,2,3]triazol-1-yl)-N-(3-chlorobenzyl)-N-[4-(2-oxo-1,2-dihydropyridin-3-yl)phenyl]acetamide (pH 7.5, 25°C) [BRENDA reference 765227]; 0.93 mM for 2-(1H-benzotriazol-1-yl)-N-[4-(pyridin-3-yl)phenyl]-N-[(thiophen-3-yl)methyl]acetamide (pH 7.5, 25°C) [BRENDA reference 765227]
KM in severe acute respiratory syndrome coronavirus: 0.0423 mM for DABCYL-TSAVLQSGFRKME-EDANS (pH not specified in the publication, temperature not specified in the publication) [Chiou 2022]
kcat in severe acute respiratory syndrome coronavirus: 2.88 s-1 for DABCYL-TSAVLQSGFRKME-EDANS (pH not specified in the publication, temperature not specified in the publication) [Chiou 2022]
kcat/KM in severe acute respiratory syndrome coronavirus: 68.08 mM-1 s-1 for DABCYL-TSAVLQSGFRKME-EDANS (pH not specified in the publication, temperature not specified in the publication) [Chiou 2022]
Function in severe acute respiratory syndrome coronavirus: metabolism (the Vmax of SARS-CoV-2 3CLpro is about 2fold higher than that of SARS-CoV 3CLpro. The proteolytic activity of SARS-CoV-2 3CLpro is slightly more efficient than that of SARS-CoV 3CLpro) [Chiou 2022]; metabolism (in full-length inactive 3CLpro with N- and C-terminal extensions as substrates for monitoring self-cleavage, the rate-limiting C-terminal self-cleavage rate of SARS-CoV-2 3CLpro is 35fold faster than that of SARS-CoV 3CLpro using Trx/GST-tagged C145A 3CLpro substrates) [Kuo 2022]
Variants in severe acute respiratory syndrome coronavirus: C145A (catalytically inactive) [Kuo 2022]
Subunits in severe acute respiratory syndrome coronavirus: x * 37400, SDS-PAGE, recombinant protein [Chiou 2022]
Crystal structure in severe acute respiratory syndrome coronavirus: structures of SARS-CoV-1 and SARS-CoV-2 3CLpro enzymes in complex with multiple ML300-based inhibitors. The inhibitors utilize a noncovalent mode of action and complex in a noncanonical binding mode [BRENDA reference 765227]
Application in severe acute respiratory syndrome coronavirus: analysis (FRET-based method to assess the proteolytic activity of SARS-CoV-2 3CLpro using intramolecularly quenched fluorogenic peptide substrates corresponding to the cleavage sequence of SARS-CoV-2 3CLpro) [Chiou 2022]; analysis (SARS-CoV-2-infected Vero E6 cell viability assay for detection of antiviral activity) [BRENDA reference 765227]
Substrates and products in feline coronavirus: Dabcyl-KTSAVLQSGFRKME-EDANS + H2O -> Dabcyl-KTSAVLQ + SGFRKME-EDANS [Perera 2019]
Inhibitors (-) in feline coronavirus: GC376 (peptidomimetic antiviral drug. A single amino acid change of N25S, but not A252S or K260N, leads to a statistically significant increase in the IC50 value as compared to that of wild-typwe enzyme) [Perera 2019]; NPI52 [Perera 2019]
Variants in feline coronavirus: A252S (A252S mutation in 3CLpro confers an 1.15fold increase in the IC50 value for the inhibitor GC376 and a 1.24fold increase in the IC50 value for the inhibitor NPI52) [Perera 2019]; K260N (K260N mutation in 3CLpro confers an 1.05fold increase in the IC50 value for the inhibitor GC376) [Perera 2019]; comparison of the amino acid sequences of feline coronavirus 3CLpro from the pre-treatment ascites sample and the postmortem tissue samples of Felis catus shows amino acid changes of N25S and K260N in the kidney and N25S, A252S and K260N in the lung and spleen [Perera 2019]; N25S (N25S mutation in 3CLpro confers an 1.38fold increase in the IC50 value for the inhibitor GC376 and a 1.54fold increase in the IC50 value for the inhibitor NPI52) [Perera 2019]; N25S/A252S/K260N (N25S/A252S/K260N mutation in 3CLpro confers an 1.68fold increase in the IC50 value for the inhibitor GC376 and a 1.06fold increase in the IC50 value for the inhibitor NPI52) [Perera 2019]; N25S/K260N (N25S/K260N mutation in 3CLpro confers an 1.53fold increase in the IC50 value for the inhibitor GC376 and a 1.33fold increase in the IC50 value for the inhibitor NPI52) [Perera 2019]
pH optimum in feline coronavirus: 6 (assay at) [Perera 2019]
Temperature optimum in feline coronavirus: 37 °C (assay at) [Perera 2019]
Function in SARS coronavirus Tor2: physiological function (3CLpro is vital for SARS-coronavirus replication) [Hu 2009]
Variants in SARS coronavirus Tor2: F140A (mutant F140A is a dimer with the most collapsed active pocket discovered so far, well-reflecting the stabilizing role of this residue, the mutant enzyme is completely inactive) [Hu 2009]; S139A (mutant S139A is a monomer that still retains a small fraction of dimer in solution, which may account for its remaining activity) [Hu 2009]
Subunits in SARS coronavirus Tor2: homodimer (only the dimeric enzyme is active) [Hu 2009]
Crystal structure in SARS coronavirus Tor2: hanging drop vapor diffusion method, crystals of S139A mutant are grown from the mother liquor containing 0.1 M MES pH 6.0, 10% (w/v) PEG 6000, 1 mM dithiohtreitol, and 5% (v/v) DMSO, crystals of F140A are grown at three pH values in 0.1 M MES pH 6.0/0.1 M MES pH 6.5/0.1 M Tris pH 7.6, with 10% (w/v) PEG 6000, 1 mM dithiothreitol, and 5% (v/v) DMSO [Hu 2009]
Cloning in SARS coronavirus Tor2: expressed in Escherichia coli BL21(DE3) cells [Hu 2009]
Purification in SARS coronavirus Tor2: glutathione Sepharose column chromatography and Superdex 75 gel filtration [Hu 2009]
Substrates and products in Alphacoronavirus: [4-(4-dimethylaminophenylazo)benzoic acid]-VNSTLQSGLRK-[5-[2'-(aminoethyl)amino]-naphthalenesulfonic acid]-M + H2O -> ? [Chen 2008a]
Variants in Alphacoronavirus: G11A (mutation entirely abolishes activity) [Chen 2008a]
Crystal structure in Alphacoronavirus: crystal structure of monomeric mutant enzyme G11A [Chen 2008a]
Cloning in Alphacoronavirus: mutant enzyme G11A and wild-type enzyme are expressed in Escherichia coli [Chen 2008a]
Variants in porcine epidemic diarrhea virus: F139A (loss in protease activity. Significant disruption of the intermolecular hydrogen bonding network and intermolecular dynamic correlations for the active sites, thus affecting the intermolecular hydrogen bond network and the substrate binding affinity) [Zhou 2019]; G142A (loss in protease activity. Significant disruption of the intermolecular hydrogen bonding network and intermolecular dynamic correlations for the active sites, thus affecting the intermolecular hydrogen bond network and the substrate binding affinity) [Zhou 2019]; H162A (loss in protease activity. Significant disruption of the intermolecular hydrogen bonding network and intermolecular dynamic correlations for the active sites, thus affecting the intermolecular hydrogen bond network and the substrate binding affinity) [Zhou 2019]; W31A (loss in protease activity. Mutation might cause subtle but significant rearrangements in the structure resulting in altered interactions with the bound substrate, as well as impacting the dynamic assemblies of the complexes) [Zhou 2019]
Function in Middle East respiratory syndrome-related coronavirus: drug target (prediction of lead molecules which are capable of inhibiting 3C-like protease, and thus inhibit the lifecycle of Middle East Respiratory Syndrome Coronavirus using in silico methods. Detection of potential drugs by structure-based virtual screening and ligand-based virtual screening approach) [Rahman 2019]; physiological function (essential enzyme for the completion of the life cycle of Middle East Respiratory Syndrome Coronavirus) [Rahman 2019]
Inhibitors (-) in Alphamesonivirus 1: benzoyl-YYNQ-H [Kanitz 2019]
Crystal structure in Alphamesonivirus 1: crystallization of free enzyme and the enzyme/peptide aldehyde inhibitor(benzoyl-YYNQ-H) complex by hanging-drop method. The 3CLpro structure (refined to 1.94 A) shows that the protein forms dimers. The monomers are comprised of N-terminal domains I and II, which adopt a chymotrypsin-like fold, and a C-terminal alpha-helical domain III. The catalytic Cys-His dyad is assisted by a complex network of interactions involving a water molecule that mediates polar contacts between the catalytic His and a conserved Asp located in the domain II-III junction and is suitably positioned to stabilize the developing positive charge of the catalytic His in the transition state during catalysis [Kanitz 2019]
Natural substrates and products in Severe acute respiratory syndrome-related coronavirus Tor2: Dabcyl-KTSAVLQSGFRKME-EDANS + H2O -> Dabcyl-KTSAVLQ + SGFRKME-EDANS [Barrila 2010]

Enzyme: EC 3.4.22.69: SARS coronavirus main proteinase.
Protein in severe acute respiratory syndrome coronavirus: rep (P0C6X7) (i.e. replicase polyprotein 1ab) [Chiou 2022, BRENDA reference 765227]; studied in [Kuo 2022]; 1a (P0C6U8) (replicase polyprotein 1a) [Tiyoula 2022]
Names used in severe acute respiratory syndrome coronavirus: 3cLpro [Chiou 2022, BRENDA reference 765227]
Protein in feline coronavirus: studied in [Perera 2019]
Names used in feline coronavirus: 3cLpro [Perera 2019]; coronavirus 3C-like protease [Perera 2019]
Protein in SARS coronavirus Tor2: 1a (P0C6U8) [Hu 2009]
Names used in SARS coronavirus Tor2: 3C-like protease [Hu 2009]; 3cLpro [Hu 2009]
Protein in Alphacoronavirus: studied in [Chen 2008a]
Names used in Alphacoronavirus: 3cLpro [Chen 2008a]; coronavirus 3C-like protease [Chen 2008a]; SARS-CoV 3C-like protease [Chen 2008a]
Protein in porcine epidemic diarrhea virus: studied in [Zhou 2019]
Names used in porcine epidemic diarrhea virus: 3cLpro [Zhou 2019]
Protein in Middle East respiratory syndrome-related coronavirus: studied in [Rahman 2019]
Names used in Middle East respiratory syndrome-related coronavirus: MERS-CoV 3C-like protease [Rahman 2019]
Protein in Alphamesonivirus 1: pp1ab (F8RL29) (isolate Aedes harrisoni) [Kanitz 2019]
Names used in Alphamesonivirus 1: 3C-like cysteine protease [Kanitz 2019]
Protein in Severe acute respiratory syndrome-related coronavirus Tor2: studied in [Barrila 2010]

References:
[Chen 2008a] Chen, S.; Hu, T.; Zhang, J.; Chen, J.; Chen, K.; Ding, J.; Jiang, H.; Shen, X. Mutation of Gly-11 on the dimer interface results in the complete crystallographic dimer dissociation of severe acute respiratory syndrome coronavirus 3C-like protease. Crystal structure with molecular dynamics simulations (2008), J. Biol. Chem., 283, 554-564.
[Hu 2009] Hu, T.; Zhang, Y.; Li, L.; Wang, K.; Chen, S.; Chen, J.; Ding, J.; Jiang, H.; Shen, X. Two adjacent mutations on the dimer interface of SARS coronavirus 3C-like protease cause different conformational changes in crystal structure (2009), Virology, 388, 324-334.
[Barrila 2010] Barrila, J.; Gabelli, S.B.; Bacha, U.; Amzel, L.M.; Freire, E. Mutation of Asn28 disrupts the dimerization and enzymatic activity of SARS 3CLpro (2010), Biochemistry, 49, 4308-4317.
[Rahman 2019] Rahman, M.; Hosen, M.; Howlader, M.; Kabir, Y. Lead molecule prediction and characterization for designing MERS-CoV 3C-like protease inhibitors An in silico approach (2019), Curr. Comput. Aided Drug Des., 15, 82-88 .
[Zhou 2019] Zhou, J.; Fang, L.; Yang, Z.; Xu, S.; Lv, M.; Sun, Z.; Chen, J.; Wang, D.; Gao, J.; Xiao, S. Identification of novel proteolytically inactive mutations in coronavirus 3C-like protease using a combined approach (2019), FASEB J., 33, 14575-14587 .
[Perera 2019] Perera, K.D.; Rathnayake, A.D.; Liu, H.; Pedersen, N.C.; Groutas, W.C.; Chang, K.O.; Kim, Y. Characterization of amino acid substitutions in feline coronavirus 3C-like protease from a cat with feline infectious peritonitis treated with a protease inhibitor (2019), Vet. Microbiol., 237, 108398 .
[Kanitz 2019] Kanitz, M.; Blanck, S.; Heine, A.; Gulyaeva, A.A.; Gorbalenya, A.E.; Ziebuhr, J.; Diederich, W.E. Structural basis for catalysis and substrate specificity of a 3C-like cysteine protease from a mosquito mesonivirus (2019), Virology, 533, 21-33 .
[Chiou 2022] Chiou, W.; Chen, J.; Chen, Y.; Yang, J.; Hwang, L.; Lyu, Y.; Yang, H.; Huang, C. The inhibitory effects of PGG and EGCG against the SARS-CoV-2 3C-like protease (2022), Biochem. Biophys. Res. Commun., 591, 130-136 .
[Kuo 2022] Kuo, C.J.; Liang, P.H. SARS-CoV-2 3CLpro displays faster self-maturation in vitro than SARS-CoV 3CLpro due to faster C-terminal cleavage (2022), FEBS Lett., 596, 1214-1224 .
[BRENDA reference 765227] BRENDA reference 765227 
[Tiyoula 2022] Tiyoula, F.T.; Aryapour, H. Reconstruction of the unbinding pathways of noncovalent SARS-CoV and SARS-CoV-2 3CLpro inhibitors using unbiased molecular dynamics simulations (2022), PLoS One, 17, e0263251 .